# hsa-miR-3665

Organism: Homo sapiens
Source: miRTarBase
Content: experimentally tested microRNA to target interactions; genes are those of the organism named

Weak evidence from HITS-CLIP, PMID 19536157 (4):
COQ10B QSER1 MT1A PTK2B

Weak evidence from HITS-CLIP, PMID 23313552 (15):
- AGTRAP (angiotensin II receptor associated protein)
- ASH1L (ASH1 like histone lysine methyltransferase)
- BHMT2 (betaine--homocysteine S-methyltransferase 2)
- GDF5-AS1 (GDF5 antisense RNA 1)
- GPRIN3 (GPRIN family member 3)
- LSM3 (LSM3 homolog, U6 small nuclear RNA and mRNA degradation associated)
- MLEC (malectin)
- MSRB2 (methionine sulfoxide reductase B2)
- MTA1 (metastasis associated 1)
- RNF19B (ring finger protein 19B)
- SNRPD3 (small nuclear ribonucleoprotein D3 polypeptide)
- TANGO2 (transport and golgi organization 2 homolog)
- TTC21B (tetratricopeptide repeat domain 21B)
- WASL (WASP like actin nucleation promoting factor)
- WDR41 (WD repeat domain 41)

Weak evidence from HITS-CLIP, PMID 23824327 (11):
ANGPT4, ELP6, FAT3, FCN2, GGCX, KLHL26, NAV1, RNF11, RNF24, SIX6, ZNF284

Weak evidence from HITS-CLIP, PMID 27418678 (3):
MATN3, TMEM245, FXN

Weak evidence from HITS-CLIP, PMID 28735896 (1):
SLC2A6

Weak evidence from PAR-CLIP, PMID 20371350 (8):
ORC4, SEPHS1, FAM229B, SMDT1, CBX3, RPS14, MTRNR2L9, DCAF7

Weak evidence from PAR-CLIP, PMID 21572407 (4):
PITPNC1, ADH4, ENOX2, HOXC8

Weak evidence from PAR-CLIP, PMID 22012620 (2):
- TOMM70 (translocase of outer mitochondrial membrane 70)
- DPYSL2 (dihydropyrimidinase like 2)

Weak evidence from PAR-CLIP, PMID 22291592 (1):
EDAR

Weak evidence from PAR-CLIP, PMID 23446348 (12):
XKR7, PPP1R15B, GPR155, ELF4, PARVG, SFTPB, CECR2, EVX1, ENPP6, MRPL17, ZNF85, ZDHHC18

Weak evidence from PAR-CLIP, PMID 23592263 (65):
- ALKBH5 (alkB homolog 5, RNA demethylase)
- AREL1 (apoptosis resistant E3 ubiquitin protein ligase 1)
- ATXN1L (ataxin 1 like)
- B4GALT7 (beta-1,4-galactosyltransferase 7)
- CAMK2A (calcium/calmodulin dependent protein kinase II alpha)
- CASKIN1 (CASK interacting protein 1)
- CASP2 (caspase 2)
- CAVIN1 (caveolae associated protein 1)
- CLPSL1 (colipase like 1)
- COPS7B (COP9 signalosome subunit 7B)
- CRTAP (cartilage associated protein)
- CYP4A11 (cytochrome P450 family 4 subfamily A member 11)
- CYP4A22 (cytochrome P450 family 4 subfamily A member 22)
- DDX4 (DEAD-box helicase 4)
- DNAJC15 (DnaJ heat shock protein family (Hsp40) member C15)
- DPYSL5 (dihydropyrimidinase like 5)
- ENPP5 (ectonucleotide pyrophosphatase/phosphodiesterase family member 5)
- EPHB2 (EPH receptor B2)
- ERG28 (ergosterol biosynthesis 28 homolog)
- F2RL3 (F2R like thrombin or trypsin receptor 3)
- FOSL2 (FOS like 2, AP-1 transcription factor subunit)
- FXYD1 (FXYD domain containing ion transport regulator 1)
- GNAS (GNAS complex locus)
- GRIN2A (glutamate ionotropic receptor NMDA type subunit 2A)
- KCTD2 (potassium channel tetramerization domain containing 2)
- KLF3 (KLF transcription factor 3)
- LAMA4 (laminin subunit alpha 4)
- LCLAT1 (lysocardiolipin acyltransferase 1)
- LY6E (lymphocyte antigen 6 family member E)
- MAPKBP1 (mitogen-activated protein kinase binding protein 1)
- MEMO1 (mediator of cell motility 1)
- MMS22L (MMS22 like, DNA repair protein)
- MRPS27 (mitochondrial ribosomal protein S27)
- NECAB3 (N-terminal EF-hand calcium binding protein 3)
- PATL1 (PAT1 homolog 1, processing body mRNA decay factor)
- PGAM4 (phosphoglycerate mutase family member 4)
- PPAN-P2RY11 (PPAN-P2RY11 readthrough)
- PPM1H (protein phosphatase, Mg2+/Mn2+ dependent 1H)
- PRELP (proline and arginine rich end leucine rich repeat protein)
- RAB5C (RAB5C, member RAS oncogene family)
- RAC1 (Rac family small GTPase 1)
- REPIN1 (replication initiator 1)
- RPL30 (ribosomal protein L30)
- SAR1B (secretion associated Ras related GTPase 1B)
- SH3PXD2A (SH3 and PX domains 2A)
- SHISA6 (shisa family member 6)
- SLC35F6 (solute carrier family 35 member F6)
- STOML3 (stomatin like 3)
- THBS1 (thrombospondin 1)
- TIPE3 (TNF alpha induced protein 8 like 3)
- TOMM20 (translocase of outer mitochondrial membrane 20)
- TPM2 (tropomyosin 2)
- TRAF1 (TNF receptor associated factor 1)
- TRPV2 (transient receptor potential cation channel subfamily V member 2)
- TSPAN6 (tetraspanin 6)
- UBFD1 (ubiquitin family domain containing 1)
- UCHL5 (ubiquitin C-terminal hydrolase L5)
- WNT3 (Wnt family member 3)
- ZC3H10 (zinc finger CCCH-type containing 10)
- ZDHHC6 (zDHHC palmitoyltransferase 6)
- ZFR2 (zinc finger RNA binding protein 2)
- ZMAT5 (zinc finger matrin-type 5)
- ZNF557 (zinc finger protein 557)
- ZNF641 (zinc finger protein 641)
- ZSWIM4 (zinc finger SWIM-type containing 4)

Weak evidence from PAR-CLIP, PMID 24398324 (1):
TMEM127

Weak evidence from PAR-CLIP, PMID 26701625 (37):
- COL1A1 (collagen type I alpha 1 chain)
- BTG2 (BTG anti-proliferation factor 2)
- TK1 (thymidine kinase 1)
- FGF19 (fibroblast growth factor 19)
- PGAM1 (phosphoglycerate mutase 1)
- SLC7A1 (solute carrier family 7 member 1)
- TRAF7 (TNF receptor associated factor 7)
- FGFR1 (fibroblast growth factor receptor 1)
- FEM1A (fem-1 homolog A)
- KLF2 (KLF transcription factor 2)
- NFIC (nuclear factor I C)
- SOCS7 (suppressor of cytokine signaling 7)
- PLK1 (polo like kinase 1)
- KCNK5 (potassium two pore domain channel subfamily K member 5)
- IFFO2 (intermediate filament family orphan 2)
- CDKN1A (cyclin dependent kinase inhibitor 1A)
- NACC1 (nucleus accumbens associated 1)
- CALM3 (calmodulin 3)
- ANKS1A (ankyrin repeat and sterile alpha motif domain containing 1A)
- NCEH1 (neutral cholesterol ester hydrolase 1)
- C1orf50 (chromosome 1 open reading frame 50)
- GPR107 (G protein-coupled receptor 107)
- GDF15 (growth differentiation factor 15)
- FOXK1 (forkhead box K1)
- C22orf39 (chromosome 22 open reading frame 39)
- MT1E (metallothionein 1E)
- COL18A1 (collagen type XVIII alpha 1 chain)
- AP2B1 (adaptor related protein complex 2 subunit beta 1)
- MAFK (MAF bZIP transcription factor K)
- NRGN (neurogranin)
- TTYH3 (tweety family member 3)
- LASP1 (LIM and SH3 protein 1)
- POLR2F (RNA polymerase II, I and III subunit F)
- HOXA7 (homeobox A7)
- VPS37B (VPS37B subunit of ESCRT-I)
- SGTA (small glutamine rich tetratricopeptide repeat co-chaperone alpha)
- PLAGL2 (PLAG1 like zinc finger 2)

Weak evidence from PAR-CLIP, PMID 27292025 (10):
CGNL1, PRPS1, MYOM2, C21orf58, DPPA4, CSE1L, S100A11, BLOC1S4, USP6NL, AIDA
